Relations of Homo sapiens alpha-D-Gal-(1->3)-beta-D-Gal-(1->4)-beta-D-GlcNAc-(1->3)-beta-D-Gal-(1->4)-beta-D-Glc-(1<->1')-Cer in Recon X, through Pathway Commons
Pathway Commons derived these pairs by rule from the database's reactions. Any PMIDs belong to those reactions, and may not test the pair.

alpha-D-Gal-(1->3)-beta-D-Gal-(1->4)-beta-D-GlcNAc-(1->3)-beta-D-Gal-(1->4)-beta-D-Glc-(1<->1')-Cer is produced from CMP-N-acetyl-beta-neuraminate(2-) [PMID 8333853]; UDP-N-acetyl-alpha-D-glucosamine(2-) [PMID 12855703]; beta-D-galactosyl-(1->4)-N-acetyl-beta-D-glucosaminyl-(1->3)-beta-D-galactosyl-(1->4)-beta-D-glucosylceramide [PMID 12855703].
alpha-D-Gal-(1->3)-beta-D-Gal-(1->4)-beta-D-GlcNAc-(1->3)-beta-D-Gal-(1->4)-beta-D-Glc-(1<->1')-Cer is used to produce UDP(3-) [PMID 10072769]; poly(N-acetyllactosamine) [PMID 10072769].
alpha-D-Gal-(1->3)-beta-D-Gal-(1->4)-beta-D-GlcNAc-(1->3)-beta-D-Gal-(1->4)-beta-D-Glc-(1<->1')-Cer reacts with GDP-L-fucose(2-) [PMID 1977660, 12424536, 12493760]; UDP-D-galactose(2-) [PMID 10072769].